Text mining of the figure suggests these Homo sapiens genes: DOLK, DDOST, GANAB, COA7

Caption: A schematic of the N-linked pathway highlighting those genes required for the both the initial steps of lipid linked oligosaccharide synthesis as well as several key components for glycan processing within the Golgi. These genes highlighted in red represent known loci for glycosylation disorders. This figure is an updated version adapted from Freeze, H.H. et al. (2015) []
Paper: Perspectives on Glycosylation and its Congenital Disorders. Bobby G. Ng, et al. Trends Genet. ;34(6):466-476. PMC5959770, Figure 2, Key Figure
Pathway figure: Perspectives on Glycosylation and its Congenital Disorders
